A human signalling or metabolic network element (an asterisk marks a variant)

Definition:
CDX2* =| SHH

Steps:
1. CDX2* represses expression of SHH.

Variants:
1045v1 (CDX2*)  CDX2 overexpression

Genes:
CDX2; caudal type homeobox 2 (GeneID 1045)
SHH; sonic hedgehog (GeneID 6469)

This network is CDX2-overexpression to transcriptional repression.
KEGG network element N00251, Homo sapiens
Type: Variant

Network maps:
Gastric cancer (nt06261)
Transcription (cancer) (nt06240)

Pathways:
Gastric cancer (hsa05226)

Diseases:
Gastric cancer (H00018)

References:
Wessler S et al. From inflammation to gastric cancer - the importance of Hedgehog/GLI signaling in Helicobacter pylori-induced chronic inflammatory and neoplastic diseases. Cell Commun Signal 15:15 (2017) PMID:28427431
